pyruvate kinase

Organism: Saccharomyces cerevisiae S288C

Reactions catalysed
Adenosine triphosphate + Pyruvic acid <=> Adenosine diphosphate + Phosphoenolpyruvic acid

Subunits
pyruvate kinase I (PYK1, UniProt P00549), EC 2.7.1.40
Pyruvate kinase 2 (PYK2, UniProt P52489), EC 2.7.1.40. May be used by cells under conditions in which the level of glycolytic flux is very low.